XMP biosynthesis via salvage pathway in Desulforamulus reducens (strain ATCC BAA-1160 / DSM 100696 / MI-1) (Desulfotomaculum reducens)

Class: Purine metabolism

Sub-pathway: XMP from xanthine
Step 1 of 1: Xanthine phosphoribosyltransferase, gene xpt (Dred_2173), UniProt A4J6I7, EC 2.4.2.22
  XMP + diphosphate = xanthine + 5-phospho-alpha-D-ribose 1-diphosphate [RHEA:10800]
  Location: Cytoplasm
  Evidence for the pathway: by sequence model
